Relations of Homo sapiens KCNIP4-IT1 in Comparative Toxicogenomics Database, through Pathway Commons

KCNIP4-IT1 is affected by aflatoxin B1 [PMID 27153756]; benzo[a]pyrene [PMID 27901495].